Relations of Homo sapiens LINC01831 in Comparative Toxicogenomics Database, through Pathway Commons

LINC01831 is affected by benzo[a]pyrene [PMID 32234424]; sodium arsenite [PMID 29301061].